Organism: Homo sapiens
Source: OmniPath curated transcription factor targets

Targets, with the resources that list them (1):
- HEBP1 (heme binding protein 1): KEGG

Transcription factor: TXNRD2 (thioredoxin reductase 2)
